# Lactosyl ceramide (d20:1(4E))

SwissLipids class SLM:000399778.
Abbreviation: LacCer(d20:1(4E))
Synonyms: N-acyl-beta-D-galactosyl-(1->4)-beta-D-glucosyl-(1<->1)-eicosasphing-4-enine
Parent class: Dihexosyl ceramide; Lactosylceramide
Formula: C33H60NO13R
SMILES: CCCCCCCCCCCCCCC\C=C\[C@@H](O)[C@H](CO[C@@H]1O[C@H](CO)[C@@H](O[C@@H]2O[C@H](CO)[C@H](O)[C@H](O)[C@H]2O)[C@H](O)[C@H]1O)NC([*])=O
ChEBI: CHEBI:82989
Lipid structures in the class: 85